ERK cascade ( JAK-STAT pathway and regulation pathway Diagram )

Organism: Homo sapiens
Source: INOH (Pathway Commons 12) MI0029133

Evidence (PubMed): 15541651, 12461567, 15220003

Steps in order:

Reaction 1: Phosphorylation reaction
Equation: MEK1/2(MKK1/2) => MEK1/2(MKK1/2)_p {phosphorylated}
Compartment: plasma membrane (extrinsic to internal side of plasma membrane)
Catalysed by: Raf_act
Where:
  MEK1/2(MKK1/2): family of Homo sapiens MAP2K2, MAP2K1; Caenorhabditis elegans mek-2; Drosophila melanogaster Dsor1
  MEK1/2(MKK1/2)_p: family of Homo sapiens MAP2K2, MAP2K1; Caenorhabditis elegans mek-2; Drosophila melanogaster Dsor1
  Raf_act: family of Homo sapiens RAF1, BRAF, ARAF; Caenorhabditis elegans lin-45; Drosophila melanogaster Raf
Evidence (PubMed): 15541651, 12461567, 15220003
Follows, from another pathway: Raf activation signaling (through Grb2 and Sos) ( JAK-STAT pathway and regulation pathway Diagram )
Next: step 2

Reaction 2: Phosphorylation reaction
Equation: ERK => ERK_p
Compartment: plasma membrane (extrinsic to internal side of plasma membrane)
Catalysed by: MEK1/2(MKK1/2)_p {phosphorylated}
Where:
  ERK: family of Homo sapiens MAPK3, MAPK1; Caenorhabditis elegans mpk-1; Drosophila melanogaster rl
  ERK_p: family of Homo sapiens MAPK3, MAPK1; Caenorhabditis elegans mpk-1; Drosophila melanogaster rl
Evidence (PubMed): 15541651, 12461567, 15220003

Genes (7): ARAF, BRAF, MAP2K1, MAP2K2, MAPK1, MAPK3, RAF1
Caenorhabditis elegans genes: lin-45, mek-2, mpk-1
Drosophila melanogaster genes: Dsor1, Raf, rl